Dimethylallyl diphosphate biosynthesis in Escherichia coli (strain K12 / DH10B)

Class: Isoprenoid biosynthesis

Sub-pathway: dimethylallyl diphosphate from (2E)-4-hydroxy-3-methylbutenyl diphosphate
Step 1 of 1: 4-hydroxy-3-methylbut-2-enyl diphosphate reductase, gene ispH (ECDH10B_0030), UniProt B1XBF4, EC 1.17.7.4
  isopentenyl diphosphate + 2 oxidized [2Fe-2S]-[ferredoxin] + H2O = (2E)-4-hydroxy-3-methylbut-2-enyl diphosphate + 2 reduced [2Fe-2S]-[ferredoxin] + 2 H(+) [RHEA:24488]
  dimethylallyl diphosphate + 2 oxidized [2Fe-2S]-[ferredoxin] + H2O = (2E)-4-hydroxy-3-methylbut-2-enyl diphosphate + 2 reduced [2Fe-2S]-[ferredoxin] + 2 H(+) [RHEA:24825]
  Cofactors: [4Fe-4S] cluster
  Evidence for the pathway: by sequence model

Sub-pathway: dimethylallyl diphosphate from isopentenyl diphosphate
Step 1 of 1: Isopentenyl-diphosphate Delta-isomerase, gene idi (ECDH10B_3063), UniProt B1XEH6, EC 5.3.3.2
  isopentenyl diphosphate = dimethylallyl diphosphate [RHEA:23284]
  Cofactors: Mg(2+), Mn(2+)
  Location: Cytoplasm
  Evidence for the pathway: by sequence model
